Data on one enzyme class from the literature (BRENDA) (part 4 of 5)
Reaction: Preferred amino acids around the cleavage site can be denoted BBBBxHx-/-H, in which B denotes Arg or Lys, H denotes a hydrophobic amino acid, and x is any amino acid. The only known protein substrates are mitogen-activated protein (MAP) kinase kinases

Specific activity:
- 1.24 µmol/min/mg (pH 7.4, 22°C, apoprotein reconstituted in presence of Zn2+); Bacillus anthracis [Lo 2014]
- 7.12 µmol/min/mg (pH 7.4, 22°C, apoprotein reconstituted in presence of Cu2+); Bacillus anthracis [Lo 2014]

Function:
- metabolism (about 30% demetallation is observed at pH values close to those found in late endosomes. A substantial proportion of lethal factor molecules may not be in their zinc-bound state prior to translocation); Bacillus anthracis [Montpellier 2013]
- physiological function (anthrax lethal factor of Bacillus anthracis is a major factor for lethality of anthrax infection); Bacillus anthracis [Li 2011]
- physiological function (anthrax lethal toxin disrupts endothelial, intestinal epithelial, alveolar-endothelial and blood brain barriers of the host); Bacillus anthracis [Xie 2011]
- physiological function (anthrax lethal toxin is a virulence factor of Bacilillus anthracis that is a bivalent toxin, containing lethal factor and protective Ag proteins, which causes cytotoxicity and altered macrophage function. Anthrax lethal toxin exposure results in early K+ efflux from macrophages associated with caspase-1 activation and increased interleukin-1beta release); Bacillus anthracis [Thomas 2011]
- physiological function (high glucose-induced activation of the MAPK extracellular signal-regulated kinase (ERK1/2) and p38 in the ARPE cell line is blocked by the enzyme. High glucose induced ARPE cells over proliferation is inhibited by the enzyme); Bacillus anthracis [Zhang 2015]
- physiological function (in a murine model of intoxication, lethal factor causes the dose-dependent disruption of intestinal epithelial integrity, characterized by mucosal erosion, ulceration, and bleeding. The pathology correlates with a blockade of intestinal crypt cell proliferation, accompanied by marked apoptosis in the villus tips. Treated mice nearly uniformly develop systemic infections with commensal enteric organisms within 72 hours of administration. Intestinal pathology depends upon lethal factor proteolytic activity and is partially attenuated by co-administration of broad spectrum antibiotics); Bacillus anthracis [Sun 2012]
- physiological function (in lethal systemic anthrax, proliferating bacilli secrete large quantities of the toxins lethal factor (LF) and oedema factor (EF), leading to widespread vascular leakage and shock. Coordinated disruption of the Rab11/Sec15 exocyst by anthrax toxins may contribute to toxin-dependent barrier disruption and vascular dysfunction during Bacillus anthracis infection. LF and EF synergistically inhibit Notch signaling and inhibit Rab11/Sec15-dependent recycling); Bacillus anthracis [Guichard 2010]
- physiological function (in mice treated with Anthrax lethal factor, serum lactate levels are reduced. Lethal factor inhibits the accumulation of hypoxia-inducible factor HIF-1alpha, a subunit of HIF-1, the master regulator directing cellular responses to hypoxia. The toxin has no effect on the transcription or protein turnover of HIF-1LPH, but inhibits HIF-1alpha translation. Lethal factor treatment diminishes phosphorylation of eIF4B, eIF4E, and rpS6, critical components of the intracellular machinery required for HIF-1alpha translation. Lethal factor treatment decreases the survival of hepatocyte cell lines grown in hypoxic conditions, an effect that is overcome by preinduction of HIF-1alpha); Bacillus anthracis [Ouyang 2014]
- physiological function (lethal toxin (LeTx) containing lethal factor is the major virulence factor contributing to anthrax. LeTx-mediated MAPKK inhibition alters endothelial cell function); Bacillus anthracis [Bromberg-White 2010]
- physiological function (secreted type-IIA phospholipase A2sPLA2-IIA expression is induced via a sequential MAPK-NF-kappaB activation and anthrax lethal toxin inhibits this expression likely by interfering with the transactivation of NF-kappaB in the nucleus. Anthrax lethal toxin inhibits IL-1b-induced p38 phosphorylation as well as sPLA2-IIA promoter activity in CHO cells. Inhibition of sPLA2-IIA promoter activity is mimicked by co-transfection with dominant negative construct of p38 and reversed by the active form of p38-MAPK. Both anthrax lethal toxin and the dominant negative construct of p38 decrease IL-1b-induced NF-kappaB luciferase activity. Neither anthrax lethal toxin nor specific p-38 inhibitor interfere with LPS-induced IkappaBalpha degradation or NF-kappaB nuclear translocation in guinea pig alveolar macrophages. Subcutaneous administration of anthrax lethal toxin to guinea pig before LPS challenge reduces sPLA2-IIA levels in broncho-alveolar lavages and ear); Bacillus anthracis [Raymond 2010]
- physiological function (the Lethal Toxin is formed when up to three molecules of lethal factor bind a 63 kDA protective antigen heptamer. Anthrax lethal toxin is a major virulence factor of Bacillus anthracis. Fully assembled lethal toxin binds an anthrax toxin receptor with almost 100fold higher affinity than the protective antigen alone); Bacillus anthracis [Vuyisich 2012]
- physiological function (the anthrax toxin triggers tyrosine phosphorylation of its own receptors, capillary morphogenesis gene 2 and tumor endothelial marker 8, which is required for efficient toxin uptake. Phosphorylation of the receptors is dependent on src-like kinases, which are activated upon toxin binding. src-Dependent phosphorylation of the receptor is required for its subsequent ubiquitination, which in turn is required for clathrin-mediated endocytosis. Uptake of the anthrax toxin and processing of the lethal factor substrate MEK1 are inhibited by silencing of src and fyn, as well as in src and fyn knockout cells); Bacillus anthracis [Abrami 2010]
- physiological function (the cytoplasmic delivery of anthrax lethal factor by anthrax toxin receptor ANTXR2 is mediated by cathepsin B and requires lysosomal fusion with anthrax lethal toxin containing endosomes. Binding of protective antigen to ANXTR1 or -2 triggers autophagy, which facilitates the cytoplasmic delivery of ANTXR2-associated anthrax lethal factor. Whereas cells treated with the membrane-permeable cathepsin B inhibitor CA074-Me- orcathepsin B-deficient cells have no defect in fusion of light chain 3-containing autophagic vacuoles with lysosomes, autophagic flux is significantly delayed); Bacillus anthracis [Ha 2010]
- physiological function (the enzyme rapidly reduces c-Jun levels by inhibiting c-Jun gene transcription and promoting c-Jun protein degradation); Bacillus anthracis [Ouyang 2017]
- physiological function (translocation of anthrax lethal factor protective antigen-binding domain LFN through the protective antigen pore is triggered by pH gradient. Residues 14-28 at the N-terminus of LFN are required for LFN to inhibit ion conductance through the pore. The translocation of substrate proteins through the protective antigen pore is dependent on the presence of both acidic and basic residues in the unstructured N-terminal region); Bacillus anthracis [Pentelute 2010]
- physiological function (treatment of rat pulmonary microvascular endothelial cells with anthrax lethal toxin (LeTx) increases endothelial barrier permeability and gap formation between endothelial cells through disrupting p38 signaling. LeTxr educes phosphorylation of p38, MAP kinase 2, and HSP27); Bacillus anthracis [Liu 2012]

Localisation:
- cytosol; Bacillus anthracis [Little 2011, Krantz 2016]
- vesicle (Bacillus anthracis produces membrane-derived vesicles containing biologically active toxins including lethal factor); Bacillus anthracis [Rivera 2010]

Source tissue:
- anthrax lethal toxin binds and enters murine neutrophils; Bacillus anthracis [Xu 2008]

Variants:
- construction of fusion protein of the anthrax toxin lethal factor N-terminal domain LFn, residues 1-254, with beta-lactamase; Bacillus anthracis [Hu 2009]
- effects of anthrax lethal toxin on human primary keratinocytes are investigated. Cells are resistant to LeTx-triggered cytotoxicity, even though all the MEK (MEK1 through 7), except MEK5, are cleaved in these cells. Over the 24 h time course of the study, the levels of two pro-inflammatory molecules, interleukin-6 and granulocyte-macrophage colony stimulating factor (GM-CSF), decline, but the production of RANTES, a known chemoattractant for multiple types of immune cells, increases; Bacillus anthracis [Kocer 2008]
- in order to examine the role of protective antigen a lethal factor (LFn) fusion protein bearing two epitopes from Ova, one restricted by MHC-II and one restricted by MHC-I is generated. This single LFn fusion protein is capable of stimulating both ovalbumin-specific CD4+ and ovalbumin-specific CD8+ T-cell responses in mice; Bacillus anthracis [Shaw 2008]
- intranasal instillationin a mouse model of pulmonary anthrax of a Bacillus anthracis strain RPLC2 bearing inactive lethal toxin (double mutant) lethal toxin stimulates cytokine production (IL-6 and KC, mouse orthologue of IL-8) and polymorphonuclear neutrophils recruitment in lungs. These responses are repressed by a prior instillation of an lethal toxin preparation. In contrast, instillation of a Bacillus anthracis strain expressing active lethal toxin represses lung inflammation. The inhibitory effects of lethal toxin on cytokine production are associated with an alteration of ERK and p38-MAPK phosphorylation, but not JNK phosphorylation. Although NF-kappaB is essential for IL-8 expression, lethal toxin downregulates this expression without interfering with NF-kappaB activation in epithelial cells. Lethal toxin selectively prevents histone H3 phosphorylation at Ser 10 and recruitment of the p65 subunit of NF-kappaB at the IL-8 and KC promoters; Bacillus anthracis [Raymond 2009]
- it is investigated whether lethal factor (LFn) fusion proteins and protective antigen can also be used to deliver antigen to the MHC-II pathway for the stimulation of antigen-specific CD4+ T-cells. A CD4+ T-cell epitope from chicken ovalbumin is fused to nontoxic LFn and demonstrates that this recombinant protein induces an ovalbumin-specific CD4+ T-cell response both in vitro and in mice; Bacillus anthracis [Shaw 2008]
- non-specific furin cleavage sequence (164RKKR167) of the protective antigen of anthrax toxin is substituted by the cleavage sequence for gelatinase class of matrix metalloproteinase (164GPLGMLSQ171) to prevent non-specific action and enhance target specific action in endothelial cells; Bacillus anthracis [Alfano 2009]
- preparation of semisynthetic protective antigen-binding domain of anthrax lethal factor, LFN, by native chemical ligation of synthetic LFN residues 14-28 thioester with recombinant N29C-LFN residues 29-263 and comparison with two variants containing alterations in residues 14-28 of the N-terminal region. An analogue with three positively charged residues and an acetylated N-terminus, blocks ion conductance more efficiently than the control analogue, which lacks charged residues in the N-terminal segment. The semisynthesis platform allows for investigation of the interaction of the pore with its substrates; Bacillus anthracis [Pentelute 2010]
- the responses of various murine dendritic cells to anthrax lethal toxin is investigated: Using a variety of knockout mice, it is shown that depending on the mouse strain, death of bone marrow-derived dendritic cells and macrophages is mediated either by a fast Nalp1b, a member of the NOD-like receptor family, and caspase-1-dependent, or by a slow caspase-1-independent pathway that is triggered by the impairment of MEK1/2 pathways. Caspase-1-independent death is observed in cells of different genetic backgrounds and interestingly occurs only in immature dendritic cells. Maturation, triggered by different types of stimuli, leads to full protection of dendritic cells; Bacillus anthracis [Reig 2008]
- E269A (the mutant shows strongly increased cleavage ability for mitogen-activated protein kinase kinase-1 and reduced activity with mitogen-activated protein kinase kinase-6 compared to the wild type enzyme); Bacillus anthracis [Goldberg 2017]
- E539R (the mutant shows slightly increased cleavage ability for mitogen-activated protein kinase kinase-1 and reduced activity with mitogen-activated protein kinase kinase-6 compared to the wild type enzyme); Bacillus anthracis [Goldberg 2017]
- E678A (mutant fails to induce cell death); Bacillus anthracis [Chang 2006]
- E678C (catalytically inactive); Bacillus anthracis [Fink 2008]
- E687C (inactive); Bacillus anthracis [Duesbery 1998, Bromberg-White 2010]
- E687D (mutation in metal-binding site, decrease in catalytic activity); Bacillus anthracis [Zakharova 2009]
- E720C (catalytic mutant); Bacillus anthracis [Guichard 2006]
- H686A (inactive); Bacillus anthracis [Bromberg-White 2010]
- H690A (inactive); Bacillus anthracis [Bromberg-White 2010]
- H690A (mutation in metal-binding site, decrease in catalytic activity); Bacillus anthracis [Zakharova 2009]
- K518E/E682G (mutation in anthrax lethal factor, mutant is defective at causing pyroptosis in RAW 264.7 cells and at activating the Nlrp1b inflammasome in a heterologous expression system. LF-K518E /E682G does not exhibit an overall impairment of function and LF-K518E /E682G efficiently kills melanoma cells); Bacillus anthracis [Ngai 2010]
- K75A (the mutant shows wild type activity); Bacillus anthracis [Goldberg 2017]
- L259A (the mutant cleaves MEK1 about 2fold less efficiently than the wild type enzyme); Bacillus anthracis [Goldberg 2017]
- L265A (the mutation does not significantly impact on MEK1 cleavage); Bacillus anthracis [Goldberg 2017]
- L431A (the mutant shows slightly increased cleavage ability for mitogen-activated protein kinase kinase-6 compared to the wild type enzyme); Bacillus anthracis [Goldberg 2017]
- M264A (the mutant cleaves MEK1 2.5fold less efficiently than the wild type enzyme); Bacillus anthracis [Goldberg 2017]
- R263A (the mutant shows reduced cleavage ability for mitogen-activated protein kinase kinase-1 compared to the wild type enzyme); Bacillus anthracis [Goldberg 2017]
- R491E (the mutant cleaves MEK1 about 2fold less efficiently than the wild type enzyme); Bacillus anthracis [Goldberg 2017]
- W271A (the mutation completely abolishes cleavage ability of mitogen-activated protein kinase kinase-6 but has no effect on the ability to cleave MEK1. The mutant blocks ERK phosphorylation and growth in a melanoma cell line, suggesting that it may provide a highly selective inhibitor of MEK1/2 for use as a cancer therapeutic); Bacillus anthracis [Goldberg 2017]
- Y268A (the mutant cleaves MEK1 6fold less efficiently than the wild type enzyme); Bacillus anthracis [Goldberg 2017]

Subunits:
- x * 710000, lethal toxin, SDS-PAGE; Bacillus anthracis [Vuyisich 2012]
- x * 90000, SDS-PAGE; Bacillus anthracis [Bromberg-White 2010, Goldberg 2016]
- x * 91000, lethal factor, SDS-PAGE; Bacillus anthracis [Vuyisich 2012]
- monomer (1 * 90000, SDS-PAGE); Bacillus anthracis [Goldberg 2017]
- monomer (1 * 90000, the protein is monomeric in solution, based on gel filtration); Bacillus anthracis [Dalkas 2010]

Molecular weight:
- 710000 Da (x * 710000, lethal toxin, SDS-PAGE); Bacillus anthracis [Vuyisich 2012]
- 89000 Da (SDS-PAGE); Bacillus anthracis [Liu 2008]
- 90000 Da (1 * 90000, the protein is monomeric in solution, based on gel filtration); Bacillus anthracis [Dalkas 2010]
- 90000 Da (SDS-PAGE); Bacillus anthracis [Chvyrkova 2007, Chang 2006]
- 90000 Da (x * 90000, SDS-PAGE); Bacillus anthracis [Bromberg-White 2010]
- 91000 Da (x * 91000, lethal factor, SDS-PAGE); Bacillus anthracis [Vuyisich 2012]

pH optimum:
- 6.8-8; Bacillus anthracis [Montpellier 2013]
- 7.4 (assay at); Bacillus anthracis [Tonello 2003, Gaddis 2008]

pH range:
- 4 (inactive); Bacillus anthracis [Montpellier 2013]
- 5.8 (progressive further loss of activity. Biphasic loss of activity upon acidification); Bacillus anthracis [Montpellier 2013]
- 6.7 (about 60% of maximum activity. Biphasic loss of activity upon acidification); Bacillus anthracis [Montpellier 2013]
- 7-8.5 (the enzyme degrades R9LF-1 with maximum efficiency in the pH range of 7.0-8.5, which correlates well with the range of enzymatic activity with its native substrate); Bacillus anthracis [Kong 2015]

Temperature optimum:
- 25 °C (assay at); Bacillus anthracis [Gaddis 2008]
- 37 °C; Bacillus anthracis [Tonello 2003]

pH stability:
- 5 (increase in protein aggreagation between pH 4 and pH 5); Bacillus anthracis [Montpellier 2013]

Storage:
- -20°C, purified lethal toxin, at least 3 months, no loss of activity; Bacillus anthracis [Vuyisich 2012]

Crystal structure:
- docking and molecular dynamics calculations to examine the anthrax lethal factor-MEK/MKK interaction along the catalytic channel up to a distance of 20 A from the zinc atom. The Zn-bound water molecule is predicted to form hydrogen bonds with the carbonyl oxygen of Ile, i.e. P1' of substrates MEK1, MKK3b, Leu, ie. P1' of substrate MKK4-1, and Leu, ie. P2 of substrate MKK6b as well as with the hydroxyl group of Thr, i.e. P2' of substrate MKK4-2. This hydrogen bond is an additional contact to the already existing polarization of the carbonyl oxygen between Zn and Glu687 carboxylate; Bacillus anthracis [Dalkas 2009]
- hanging drop vapor diffusion method; Bacillus anthracis [Maize 2015]
- in complex with inhibitor 3-(N-hydroxycarboxamido)-2-isobutylpropanoyl-Trp-methylamide, structure is used for pharmacopore model; Bacillus anthracis [Liao 2014]
- in complex with inhibitors N-2-benzyl-N-2-[(4-fluoro-3-methylphenyl)sulfonyl]-N-hydroxy-D-alaninamide, N2-[(4-fluoro-3-methylphenyl)sulfonyl]-N-hydroxy-N-2-(4-nitrobenzyl)-D-alaninamide, N-2-[4-(aminomethyl)benzyl]-N-2-[(4-fluoro-3-methylphenyl)sulfonyl]-N-hydroxy-D-alaninamide to 2.2-2.5 A resolution. Identification of frequently populated conformational states termed bioactive, open and tight. The bioactive position is observed with large substrate peptides and leaves all peptide-recognition subsites open and accessible. The tight state is seen in unliganded and small-molecule complex structures. In this state, domain 3 is clamped over certain substrate subsites, blocking access. The open position appears to be an intermediate state between these extremes and is observed owing to steric constraints imposed by specific bound ligands; Bacillus anthracis [Maize 2014]
- in complex with N terminus of MAPKK-2; Bacillus anthracis [Pannifer 2001]
- structural analyzation by NMR-spectroscopy leading to 96% assignment of the backbone amides and overall assignment of 1HN, 15N, 13Calpha, 13Cbeta and 13C' chemical shifts to 85%; Bacillus anthracis [Vourtsis 2014]

Cloning:
- expressed in Bacillus megaterium; Bacillus anthracis [Saebel 2011, Lo 2015, Young 2018]
- expressed in Escherichia coli BL21 DE3 Star cells; Bacillus anthracis [Chvyrkova 2007]
- expressed in Escherichia coli BL21 Star cells; Bacillus anthracis [Kong 2015]
- expressed in Escherichia coli periplasm; Bacillus anthracis [Chang 2006]
- expressed in Escherichia coli Rosetta2 pLysS cells; Bacillus anthracis [Maize 2015]
- expression in Bacillus megaterium; Bacillus anthracis [Montpellier 2013]
- expression in Escherichia coli; Bacillus anthracis [Zakharova 2009]
- expression of N-terminal domain, 233 residues, in Escherichia coli; Bacillus anthracis [Vourtsis 2014]
- fusion protein between lethal factor and the catalytic domain of diphtheria toxin is expressed in Escherichia coli BL21(DE3) cells; Bacillus anthracis [Juris 2007]
- recombinant anthrax lethal toxin proteins consisting a model CD4 T-cell epitope from chicken ovalbumin (Ova) fused to nontoxic lethal factor (LFn). The antigen tags are generated by annealing single-stranded DNA oligonucleotides to form double-stranded DNA Plasmids are transformed into Escherichia coli BL21; Bacillus anthracis [Shaw 2008]

Purification:
- His-Trap HP nickel affinity column chromatography; Bacillus anthracis [Kong 2015]
- His-Trap HP nickel column chromatography, ammonium sulfate precipitation, and phenyl-Sepharose column chromatography; Bacillus anthracis [Chvyrkova 2007]
- Ni-NTA agarose column chromatography; Bacillus anthracis [Chang 2006]
- nickel affinity column chromatography and Superdex S200 gel filtration; Bacillus anthracis [Maize 2015]
- Q Sepharose column chromatography and Superdex 200 gel filtration; Bacillus anthracis [Saebel 2011]
- Superose 6 gel filtration; Bacillus anthracis [Vuyisich 2012]
- the recombinant LFn fusion proteins contain a vector-encoded His6 tag at the amino terminus and are purified by Ni2+-affinity chromatography to greater than 95% purity as determined by Coomassie staining; Bacillus anthracis [Shaw 2008]

Enzyme: EC 3.4.24.83: anthrax lethal factor endopeptidase.

References:
[Duesbery 1998] Duesbery, N.S.; Webb, C.P.; Leppla, S.H.; Gordon, V.M.; Klimpel, K.R.; Copeland, T.D.; Ahn, N.G.; Oskarsson, M.K.; Fukasawa, K.; Paull, K.D.; Vande Woude, G.F. Proteolytic inactivation of MAP-kinase-kinase by anthrax lethal factor (1998), Science, 280, 734-737.
[Pannifer 2001] Pannifer, A.D.; Wong, T.Y.; Schwarzenbacher, R.; Renatus, M.; Petosa, C.; Bienkowska, J.; Lacy, D.B.; Collier, R.J.; Park, S.; Leppla, S.H.; Hanna, P.; Liddington, R.C. Crystal structure of the anthrax lethal factor (2001), Nature, 414, 229-233.
[Tonello 2003] Tonello, F.; Ascenzi, P.; Montecucco, C. The metalloproteolytic activity of the anthrax lethal factor is substrate-inhibited (2003), J. Biol. Chem., 278, 40075-40078.
[Chvyrkova 2007] Chvyrkova, I.; Zhang, X.C.; Terzyan, S. Lethal factor of anthrax toxin binds monomeric form of protective antigen (2007), Biochem. Biophys. Res. Commun., 360, 690-695.
[Juris 2007] Juris, S.J.; Melnyk, R.A.; Bolcome, R.E.; Chan, J.; Collier, R.J. Cross-linked forms of the isolated N-terminal domain of the lethal factor are potent inhibitors of anthrax toxin (2007), Infect. Immun., 75, 5052-5058.
[Liu 2008] Liu, S.; Wang, H.; Currie, B.M.; Molinolo, A.; Leung, H.J.; Moayeri, M.; Basile, J.R.; Alfano, R.W.; Gutkind, J.S.; Frankel, A.E.; Bugge, T.H.; Leppla, S.H. Matrix metalloproteinase-activated anthrax lethal toxin demonstrates high potency in targeting tumor vasculature (2008), J. Biol. Chem., 283, 529-540.
[Chang 2006] Chang, H.H.; Tsai, M.F.; Chung, C.P.; Chen, P.K.; Hu, H.I.; Kau, J.H.; Huang, H.H.; Lin, H.C.; Sun, D.S. Single-step purification of recombinant anthrax lethal factor from periplasm of Escherichia coli (2006), J. Biotechnol., 126, 277-285.
[Guichard 2006] Guichard, A.; Park, J.M.; Cruz-Moreno, B.; Karin, M.; Bier, E. Anthrax lethal factor and edema factor act on conserved targets in Drosophila (2006), Proc. Natl. Acad. Sci. USA, 103, 3244-3249.
[Fink 2008] Fink, S.L.; Bergsbaken, T.; Cookson, B.T. Anthrax lethal toxin and Salmonella elicit the common cell death pathway of caspase-1-dependent pyroptosis via distinct mechanisms (2008), Proc. Natl. Acad. Sci. USA, 105, 4312-4317.
[Gaddis 2008] Gaddis, B.D.; Rubert Perez, C.M.; Chmielewski, J. Inhibitors of anthrax lethal factor based upon N-oleoyldopamine (2008), Bioorg. Med. Chem. Lett., 18, 2467-2470.
[Reig 2008] Reig, N.; Jiang, A.; Couture, R.; Sutterwala, F.S.; Ogura, Y.; Flavell, R.A.; Mellman, I.; van der Goot, F.G. Maturation modulates caspase-1-independent responses of dendritic cells to Anthrax lethal toxin (2008), Cell. Microbiol., 10, 1190-1207.
[Shaw 2008] Shaw, C.A.; Starnbach, M.N. Both CD4+ and CD8+ T cells respond to antigens fused to anthrax lethal toxin (2008), Infect. Immun., 76, 2603-2611.
[Kocer 2008] Kocer, S.S.; Matic, M.; Ingrassia, M.; Walker, S.G.; Roemer, E.; Licul, G.; Simon, S.R. Effects of anthrax lethal toxin on human primary keratinocytes (2008), J. Appl. Microbiol., 105, 1756-1767.
[Xu 2008] Xu, L.; Fang, H.; Frucht, D.M. Anthrax lethal toxin increases superoxide production in murine neutrophils via differential effects on MAPK signaling pathways (2008), J. Immunol., 180, 4139-4147.
[Alfano 2009] Alfano, R.W.; Leppla, S.H.; Liu, S.; Bugge, T.H.; Meininger, C.J.; Lairmore, T.C.; Mulne, A.F.; Davis, S.H.; Duesbery, N.S.; Frankel, A.E. Matrix metalloproteinase-activated anthrax lethal toxin inhibits endothelial invasion and neovasculature formation during in vitro morphogenesis (2009), Mol. Cancer Res., 7, 452-461.
[Raymond 2009] Raymond, B.; Batsche, E.; Boutillon, F.; Wu, Y.Z.; Leduc, D.; Balloy, V.; Raoust, E.; Muchardt, C.; Goossens, P.L.; Touqui, L. Anthrax lethal toxin impairs IL-8 expression in epithelial cells through inhibition of histone H3 modification (2009), PLoS Pathog., 5, e1000359.
[Ha 2010] Ha, S.D.; Ham, B.; Mogridge, J.; Saftig, P.; Lin, S.; Kim, S.O. Cathepsin B-mediated autophagy flux facilitates the anthrax toxin receptor 2-mediated delivery of anthrax lethal factor into the cytoplasm (2010), J. Biol. Chem., 285, 2120-2129.
[Pentelute 2010] Pentelute, B.L.; Barker, A.P.; Janowiak, B.E.; Kent, S.B.; Collier, R.J. A semisynthesis platform for investigating structure-function relationships in the N-terminal domain of the anthrax Lethal Factor (2010), ACS Chem. Biol., 5, 359-364.
[Raymond 2010] Raymond, B.; Ravaux, L.; Memet, S.; Wu, Y.; Sturny-Leclere, A.; Leduc, D.; Denoyelle, C.; Goossens, P.L.; Paya, M.; Raymondjean, M.; Touqui, L. Anthrax lethal toxin down-regulates type-IIA secreted phospholipase A(2) expression through MAPK/NF-kappaB inactivation (2010), Biochem. Pharmacol., 79, 1149-1155.
[Ngai 2010] Ngai, S.; Batty, S.; Liao, K.C.; Mogridge, J. An anthrax lethal factor mutant that is defective at causing pyroptosis retains proapoptotic activity (2010), FEBS J., 277, 119-127.
[Zakharova 2009] Zakharova, M.Y.; Kuznetsov, N.A.; Dubiley, S.A.; Kozyr, A.V.; Fedorova, O.S.; Chudakov, D.M.; Knorre, D.G.; Shemyakin, I.G.; Gabibov, A.G.; Kolesnikov, A.V. Substrate recognition of anthrax lethal factor examined by combinatorial and pre-steady-state kinetic approaches (2009), J. Biol. Chem., 284, 17902-17913.
[Hu 2009] Hu, H.; Leppla, S.H. Anthrax toxin uptake by primary immune cells as determined with a lethal factor-beta-lactamase fusion protein (2009), PLoS ONE, 4, e7946.
[Abrami 2010] Abrami, L.; Kunz, B.; van der Goot, F.G. Anthrax toxin triggers the activation of src-like kinases to mediate its own uptake (2010), Proc. Natl. Acad. Sci. USA, 107, 1420-1424.
[Dalkas 2009] Dalkas, G.A.; Papakyriakou, A.; Vlamis-Gardikas, A.; Spyroulias, G.A. Insights into the anthrax lethal factor-substrate interaction and selectivity using docking and molecular dynamics simulations (2009), Protein Sci., 18, 1774-1785.
[Li 2011] Li, F.; Terzyan, S.; Tang, J. Subsite specificity of anthrax lethal factor and its implications for inhibitor development (2011), Biochem. Biophys. Res. Commun., 407, 400-405.
[Saebel 2011] Saebel, C.E.; Carbone, R.; Dabous, J.R.; Lo, S.Y.; Siemann, S. Preparation and characterization of cobalt-substituted anthrax lethal factor (2011), Biochem. Biophys. Res. Commun., 416, 106-110.
[Dalkas 2010] Dalkas, G.A.; Chasapis, C.T.; Gkazonis, P.V.; Bentrop, D.; Spyroulias, G.A. Conformational dynamics of the anthrax lethal factor catalytic center (2010), Biochemistry, 49, 10767-10769.
[Little 2011] Little, S.F.; Webster, W.M.; Fisher, D.E. Monoclonal antibodies directed against protective antigen of Bacillus anthracis enhance lethal toxin activity in vivo (2011), FEMS Immunol. Med. Microbiol., 62, 11-22.
[Liu 2012] Liu, T.; Milia, E.; Warburton, R.R.; Hill, N.S.; Gaestel, M.; Kayyali, U.S. Anthrax lethal toxin disrupts the endothelial permeability barrier through blocking p38 signaling (2012), J. Cell. Physiol., 227, 1438-1445.
[Thomas 2011] Thomas, J.; Epshtein, Y.; Chopra, A.; Ordog, B.; Ghassemi, M.; Christman, J.W.; Nattel, S.; Cook, J.L.; Levitan, I. Anthrax lethal factor activates K+ channels to induce IL-1beta secretion in macrophages (2011), J. Immunol., 186, 5236-5243.
[Vuyisich 2012] Vuyisich, M.; Sanders, C.; Graves, S. Binding and cell intoxication studies of anthrax lethal toxin (2012), Mol. Biol. Rep., 2012, 1-7.
[Guichard 2010] Guichard, A.; McGillivray, S.; Cruz-Moreno, B.; Van Sorge, N.; Nizet, V.; Bier, E. Anthrax toxins cooperatively inhibit endocytic recycling by the Rab11/Sec15 exocyst (2010), Nature, 467, 854-858.
[Rivera 2010] Rivera, J.; Cordero, R.; Nakouzi, A.; Frases, S.; Nicola, A.; Casadevall, A. Bacillus anthracis produces membrane-derived vesicles containing biologically active toxins (2010), Proc. Natl. Acad. Sci. USA, 107, 19002-19007.
[Bromberg-White 2010] Bromberg-White, J.; Lee, C.S.; Duesbery, N. Consequences and utility of the zinc-dependent metalloprotease activity of anthrax lethal toxin (2010), Toxins, 2, 1038-1053.
[Xie 2011] Xie, T.; Auth, R.D.; Frucht, D.M. The effects of anthrax lethal toxin on host barrier function (2011), Toxins, 3, 591-607.
[Maize 2014] Maize, K.; Kurbanov, E.; De La Mora-Rey, T.; Geders, T.; Hwang, D.; Walters, M.; Johnson, R.; Amin, E.; Finzel, B. Anthrax toxin lethal factor domain 3 is highly mobile and responsive to ligand binding (2014), Acta Crystallogr. Sect. D, 70, 2813-2822.
[Vourtsis 2014] Vourtsis, D.; Chasapis, C.; Pairas, G.; Bentrop, D.; Spyroulias, G. NMR conformational properties of an Anthrax lethal factor domain studied by multiple amino acid-selective labeling (2014), Biochem. Biophys. Res. Commun., 450, 335-340.
[Montpellier 2013] Montpellier, L.; Siemann, S. Effect of pH on the catalytic function and zinc content of native and immobilized anthrax lethal factor (2013), FEBS Lett., 587, 317-321.
[Ouyang 2014] Ouyang, W.; Torigoe, C.; Fang, H.; Xie, T.; Frucht, D. Anthrax lethal toxin inhibits translation of hypoxia-inducible factor 1alpha and causes decreased tolerance to hypoxic stress (2014), J. Biol. Chem., 289, 4180-4190.
[Lo 2014] Lo, S.; Säbel, C.; Webb, M.; Walsby, C.; Siemann, S. High metal substitution tolerance of anthrax lethal factor and characterization of its active copper-substituted analogue (2014), J. Inorg. Biochem., 140, 12-22.
[Liao 2014] Liao, H.; Liu, H.; Chen, W.; Ho, Y. Structure-based pharmacophore modeling and virtual screening to identify novel inhibitors for anthrax lethal factor (2014), Med. Chem. Res., 23, 3725-3732.
[Sun 2012] Sun, C.; Fang, H.; Xie, T.; Auth, R.; Patel, N.; Murray, P.; Snoy, P.; Frucht, D. Anthrax lethal toxin disrupts intestinal barrier function and causes systemic infections with enteric bacteria (2012), PLoS ONE, 7, e33583.
[Lo 2015] Lo, S.Y.; Saebel, C.E.; Mapletoft, J.P.J.; Siemann, S. Influence of chemical denaturants on the activity, fold and zinc status of anthrax lethal factor (2015), Biochem. Biophys. Rep., 1, 68-77 .
[Goldberg 2016] Goldberg, A.B.; Turk, B.E. Inhibitors of the metalloproteinase anthrax lethal factor (2016), Curr. Top. Med. Chem., 16, 2350-2358 .
[Maize 2015] Maize, K.M.; Kurbanov, E.K.; Johnson, R.L.; Amin, E.A.; Finzel, B.C. Ligand-induced expansion of the S1 site in the anthrax toxin lethal factor (2015), FEBS Lett., 589, 3836-3841 .
[Zhang 2015] Zhang, W.W.; Wang, X.; Xie, P.; Yuan, S.T.; Liu, Q.H. Anthrax lethal toxin suppresses high glucose induced VEGF over secretion through a post-translational mechanism (2015), Int. J. Ophthalmol., 8, 453-458 .
[Ouyang 2017] Ouyang, W.; Guo, P.; Fang, H.; Frucht, D.M. Anthrax lethal toxin rapidly reduces c-Jun levels by inhibiting c-Jun gene transcription and promoting c-Jun protein degradation (2017), J. Biol. Chem., 292, 17919-17927 .
[Goldberg 2017] Goldberg, A.B.; Cho, E.; Miller, C.J.; Lou, H.J.; Turk, B.E. Identification of a substrate-selective exosite within the metalloproteinase anthrax lethal factor (2017), J. Biol. Chem., 292, 814-825 .
[Krantz 2016] Krantz, B. Anthrax lethal toxin co-complexes are stabilized by contacts between adjacent lethal factors (2016), J. Gen. Physiol., 148, 1966-1970 .
[Young 2018] Young, C.J.; Richard, K.; Beruar, A.; Lo, S.Y.; Siemann, S. An investigation of the pH dependence of copper-substituted anthrax lethal factor and its mechanistic implications (2018), J. Inorg. Biochem., 182, 1-8 .
[Kong 2015] Kong, Q.; Song, Y.; Mu, M.; Han, X.; Si, C.; Li, F. Effects of metalloprotease anthrax lethal factor on its peptide-based inhibitor R9LF-1 (2015), Mol. Cell. Biochem., 406, 293-299 .